Flavoring Agents
Mus musculus, Comparative Toxicogenomics Database, MeSH D005421

Flavoring Agents affects the secretion of protein:
- Gcg (PMID 27890806)

Effects on cell and tissue processes:
- Flavoring Agents results in increased positive regulation of cell death, in Neuroendocrine Cells, Cell Line, Tumor (PMID 27890806)
- Flavoring Agents results in decreased positive regulation of mitochondrial membrane potential, in Neuroendocrine Cells, Cell Line, Tumor (PMID 27890806)
